An enzyme

Reaction
* formation of a linear isomalto/malto-polysaccharide from linear malto-oligosaccharides

The enzyme described above: 4,6-alpha-glucanotransferase (linear substrates/linear products)
EC 2.4.1.394
Class: Transferases > Glycosyltransferases > Hexosyltransferases
Systematic name: linear (1->4)-alpha-D-glucan:(1->4)/(1->6)-alpha-D-glucan 6-alpha-D-glucosyltransferase
Also called: gtfB (gene name) (ambiguous); gtfC (gene name)

Comment
* The enzyme, originally discovered in lactic acid bacteria but later found in other organisms, is similar to EC 2.4.1.395, reuteransucrase, yet is not able to act on sucrose. The enzyme, which belongs to the glycoside hydrolase 70 (GH70) family, possesses both hydrolase and transglycosylase activities, cleaving alpha(1->4) linkages from the non-reducing end of linear maltooligosaccharides and synthesizing linear alpha(1->6)-glucan chains. It also possesses an endo-alpha(1->4)-glycosidase activity. Due to its narrow binding groove, it is not able to act on branched substrates. cf. EC 2.4.1.396, 4,6-alpha-glucanotransferase (linear and branched substrates, branched products).

Orthologs
* 4,6-alpha-glucanotransferase (linear substrates/linear products) (gtfC, K27184)

History
* EC 2.4.1.394 created 2023

References
* Kralj S et al. Glucan synthesis in the genus Lactobacillus: isolation and characterization of glucansucrase genes, enzymes and glucan products from six different strains. Microbiology (Reading) 150:3681-3690 (2004) PMID:15528655
* Kralj S et al. 4,6-alpha-glucanotransferase, a novel enzyme that structurally and functionally provides an evolutionary link between glycoside hydrolase enzyme families 13 and 70. Appl Environ Microbiol 77:8154-63 (2011) PMID:21948833
* Dobruchowska JM et al. Structural characterization of linear isomalto-/malto-oligomer products synthesized by the novel GTFB 4,6-alpha-glucanotransferase enzyme from Lactobacillus reuteri 121. Glycobiology 22:517-28 (2012) PMID:22138321
* Leemhuis H et al. 4,6-alpha-Glucanotransferase activity occurs more widespread in Lactobacillus strains and constitutes a separate GH70 subfamily. Appl Microbiol Biotechnol 97:181-93 (2013) PMID:22361861
* Gangoiti J et al. The Exiguobacterium sibiricum 255-15 GtfC Enzyme Represents a Novel Glycoside Hydrolase 70 Subfamily of 4,6-alpha-Glucanotransferase Enzymes. Appl Environ Microbiol 82:756-66 (2016) PMID:26590275
* Bai Y et al. Crystal Structure of 4,6-alpha-Glucanotransferase Supports Diet-Driven Evolution of GH70 Enzymes from alpha-Amylases in Oral Bacteria. Structure 25:231-242 (2017) PMID:28065507
* Te Poele EM et al. GtfC Enzyme of Geobacillus sp. 12AMOR1 Represents a Novel Thermostable Type of GH70 4,6-alpha-Glucanotransferase That Synthesizes a Linear Alternating (alpha1 --> 6)/(alpha1 --> 4) alpha-Glucan and Delays Bread Staling. J Agric Food Chem 69:9859-9868 (2021) PMID:34427087
